Organism: Homo sapiens

Regulation collected from pathway and interaction resources:
- HNF4A (Hepatocyte nuclear factor 4-alpha) induces transcription of [this gene product] [TransmiR; PMID 23775631]

Target: hsa-miR-654-5p
Identifier: MIMAT0003330